L-tryptophan biosynthesis in Saccharophagus degradans (strain 2-40 / ATCC 43961 / DSM 17024)

Class: Amino-acid biosynthesis

Sub-pathway: L-tryptophan from chorismate
Step 2 of 5: Anthranilate phosphoribosyltransferase, gene trpD (Sde_0753), UniProt Q21MR4, EC 2.4.2.18
  N-(5-phospho-beta-D-ribosyl)anthranilate + diphosphate = 5-phospho-alpha-D-ribose 1-diphosphate + anthranilate [RHEA:11768]
  Cofactors: Mg(2+)
  Function: Catalyzes the transfer of the phosphoribosyl group of 5-phosphorylribose-1-pyrophosphate (PRPP) to anthranilate to yield N-(5'-phosphoribosyl)-anthranilate (PRA).
  Evidence for the pathway: by sequence model
